Pathway: malonyl-CoA biosynthesis
Organism: Clostridium botulinum (strain Alaska E43 / Type E3)

Class: Lipid metabolism

Sub-pathway: malonyl-CoA from acetyl-CoA
Step 1 of 1: Acetyl-coenzyme A carboxylase carboxyl transferase subunit alpha, gene accA (CLH_1090), UniProt B2V3S7, EC 2.1.3.15
  N(6)-carboxybiotinyl-L-lysyl-[protein] + acetyl-CoA = N(6)-biotinyl-L-lysyl-[protein] + malonyl-CoA [RHEA:54728]
  Location: Cytoplasm
  Function: Component of the acetyl coenzyme A carboxylase (ACC) complex. First, biotin carboxylase catalyzes the carboxylation of biotin on its carrier protein (BCCP) and then the CO(2) group is transferred by the carboxyltransferase to acetyl-CoA to form malonyl-CoA.
  Evidence for the pathway: by sequence model
Step 1 of 1: Acetyl-coenzyme A carboxylase carboxyl transferase subunit beta, gene accD (CLH_1089), UniProt B2V3S6, EC 2.1.3.15
  N(6)-carboxybiotinyl-L-lysyl-[protein] + acetyl-CoA = N(6)-biotinyl-L-lysyl-[protein] + malonyl-CoA [RHEA:54728]
  Cofactors: Zn(2+)
  Location: Cytoplasm
  Function: Component of the acetyl coenzyme A carboxylase (ACC) complex. Biotin carboxylase (BC) catalyzes the carboxylation of biotin on its carrier protein (BCCP) and then the CO(2) group is transferred by the transcarboxylase to acetyl-CoA to form malonyl-CoA.
  Evidence for the pathway: by sequence model
